Pathway figure: EGFR-mutated lung cancer: a paradigm of molecular oncology
Paper: EGFR-mutated lung cancer: a paradigm of molecular oncology. Zhenfeng Zhang, et al. Oncotarget. 2010 Nov;1(7):497-514. PMC3001953, F2
Candidate Homo sapiens genes, from OCR of the figure and alias matching: GRB2, MTOR, CCND1, DUSP6, DUSP8, DUSP1, DUSP4
Candidate Mus musculus genes, from OCR of the figure and alias matching: Grb2, ras, Mtor, Ccnd1, Dusp6, Dusp8, Dusp1, Dusp4

Caption: EGFR dimerization results in autophosphorylation, kinase activation, and subsequent activation of three major signaling pathways,including RAS/RAF/MEK/ERK1/2, PI3K/AKT and STATs pathways. BIM is significantly induced to exhibit pro-apoptotic functions upon EGFR inhibition via mostly ERK regulation in NSCLC cells. Cyclin D1 is greatly suppressed by EGFR inhibition, promoting cell cycle arrest. ERK1/2 signalling is typically negatively regulated by a family of dual-specific MAPK phosphatases, known as DUSPs or MKPs, especially DUSP1, DUSP4, and DUSP6 in NSCLC. DUSP1 and DUSP4 function to terminate ERK signaling in nucleus whereas DUSP6 inhibits ERK activation in the cytoplasm.
